Organism: Shewanella woodyi ATCC 51908
Source: RegPrecise 3
Regulator type: Transcription factor
Regulation mode: activator
Size: 5 genes in 1 operons
Method: comparative genomics reconstruction; positions are relative to the first gene's start codon

Regulated operons:
- ccoH-ccoI-ccoS-SO2357-fnr. Site: CCTCGATCGTATCGAGG at -88 (score 5.2). Genes: ccoH (Swoo_2421): Cbb3-type cytochrome oxidase assembly protein; ccoI (Swoo_2420): Cbb3-type cytochrome oxidase, copper translocating P-ATPase; ccoS (Swoo_2419): Cbb3-type cytochrome oxidase assembly protein; SO2357 (Swoo_2418): Integral membrane protein; fnr (Swoo_2417): Fumarate and nitrate reduction regulatory protein, Crp family.

Regulon: NhaR regulon
Biological process: Osmotic stress response
Effector: Potassium ion
Regulator family: LysR
Regulator locus tag: Swoo_1233
Regulog: NhaR - Shewanellaceae
